MNXR195765: reaction in the MetaNetX namespace

Reaction: 4-carboxy-2-hydroxy-cis,cis-muconate 6-semialdehyde + H(+) + H2O = 4-Methylene-2-oxoglutarate + formate
Mass and charge balanced.
Compounds:
- 4-carboxy-2-hydroxy-cis,cis-muconate 6-semialdehyde (MNXM1368704; chebi:58358), C7H4O6, charge -2, SMILES O=C/C=C(\C=C(\O)C(=O)[O-])C(=O)[O-]
- H(+) (MNXM1; mnx:PROTON), H, charge 1, SMILES [H+]
- H2O (WATER; mnx:WATER), H2O, charge 0, SMILES [H]O[H]
- 4-Methylene-2-oxoglutarate (MNXM1369193; chebi:1898), C6H6O5, charge 0, SMILES C=C(CC(=O)C(=O)O)C(=O)O
- formate (MNXM39; chebi:15740), CHO2, charge -1, SMILES [H]C(=O)[O-]
EC numbers: 3.7.1.-

The same reaction in each source database:
- KEGG R04488: 4-Carboxy-2-hydroxymuconate semialdehyde + H2O <=> 4-Methylene-2-oxoglutarate + Formate
